CIA1 (SGD:S000002675)
Organism: Saccharomyces cerevisiae S288C
Type: Gene Ontology causal activity model

Annotated activities:
- CIA1 acts in iron-sulfur cluster assembly [genetic interaction: PMID 17937914]
- CIA1 acts in tRNA wobble uridine modification [mutant phenotype: PMID 18755837]
- CIA1 has no recorded molecular function [no data found: GO_REF:0000015]
Other statements:
- CIA1 (located in cytoplasm) [high throughput direct assay: PMID 14690591]
- CIA1 (located in cytosol) [direct assay: PMID 16314508]
- CIA1 (located in nucleus) [direct assay: PMID 16314508]
- CIA1 (part of cytosolic [4Fe-4S] assembly targeting complex) [direct assay: PMID 22678362]